Enzyme: tryptase
EC 3.4.21.59
Class: Hydrolases > Acting on peptide bonds (peptidases) > Serine endopeptidases
Also called: mast cell tryptase; mast cell protease II; skin tryptase; lung tryptase; pituitary tryptase; mast cell neutral proteinase; mast cell serine proteinase II; mast cell proteinase II; mast cell serine proteinase tryptase; rat mast cell protease II; tryptase M

Reaction:
* Preferential cleavage: Arg!, Lys!, but with more restricted specificity than trypsin

Comment:
* Occurs as a tetrameric molecule with high affinity for heparin, in mast cell granules. In peptidase family S1 (trypsin family). Not inhibited by alpha1-proteinase inhibitor or alpha2-macroglobulin

Orthologs:
* tryptase (K01340): human TPSD1, TPSB2, TPSAB1

History:
* EC 3.4.21.59 created 1992

References:
* Tanaka T et al. Mammalian tissue trypsin-like enzymes. Comparative reactivities of human skin tryptase, human lung tryptase, and bovine trypsin with peptide 4-nitroanilide and thioester substrates. J Biol Chem 258:13552-7 (1983) PMID:6358206
* Kido H et al. Chymotrypsin- and trypsin-type serine proteases in rat mast cells: properties and functions. Arch Biochem Biophys 239:436-43 (1985) PMID:3890754
* Cromlish JA et al. Human pituitary tryptase: molecular forms, NH2-terminal sequence, immunocytochemical localization, and specificity with prohormone and fluorogenic substrates. J Biol Chem 262:1363-73 (1987) PMID:3543004
* Harvima IT et al. Human skin tryptase: purification, partial characterization and comparison with human lung tryptase. Biochim Biophys Acta 957:71-80 (1988) PMID:3140898
* Vanderslice P et al. Human mast cell tryptase: multiple cDNAs and genes reveal a multigene serine protease family. Proc Natl Acad Sci U S A 87:3811-5 (1990) PMID:2187193
